Regulon: PdhR regulon
Organism: Alteromonas macleodii 'Deep ecotype'
Source: RegPrecise 3
Regulator type: Transcription factor
Regulation mode: repressor
Size: 4 genes in 1 operons
Method: comparative genomics reconstruction; positions are relative to the first gene's start codon
Biological process: Pyruvate metabolism
Effector: Pyruvate
Regulator family: GntR/Others
Regulator locus tag: MADE_03226
Regulog: PdhR - Alteromonadales

Regulated operons:
- pdhR-aceE-aceF-lpdA. Site: AATGGTATTACCAAT at -104 (score 5.7). Genes: pdhR (MADE_03226): Pyruvate dehydrogenase complex repressor; aceE (MADE_03225): Pyruvate dehydrogenase E1 component (EC 1.2.4.1); aceF (MADE_03224): Dihydrolipoamide acetyltransferase component of pyruvate dehydrogenase complex (EC 2.3.1.12); lpdA (MADE_03223): Dihydrolipoamide dehydrogenase of pyruvate dehydrogenase complex (EC 1.8.1.4).
